C1x-C2x:*-*:C1x+C1y-C1x+C2x; C1y-C2x:O1a-*:C1x+N1y-C2x+N1y
KEGG reaction class RC01058 (atom-type changes at the reaction centre, the different atoms and the matched atoms)

## Substrate-product pairs
* NADH / (6S)-6beta-Hydroxy-1,4,5,6-tetrahydronicotinamide-adenine dinucleotide
* NADPH / (6S)-6beta-Hydroxy-1,4,5,6-tetrahydronicotinamide-adenine dinucleotide phosphate

## Reactions
* ATP + (6S)-6beta-Hydroxy-1,4,5,6-tetrahydronicotinamide-adenine dinucleotide <=> ADP + Orthophosphate + NADH (R00129)
* ADP + (6S)-6beta-Hydroxy-1,4,5,6-tetrahydronicotinamide-adenine dinucleotide <=> AMP + Orthophosphate + NADH (R10267)
* ADP + (6S)-6beta-Hydroxy-1,4,5,6-tetrahydronicotinamide-adenine dinucleotide phosphate <=> AMP + Orthophosphate + NADPH (R10268)
* ATP + (6S)-6beta-Hydroxy-1,4,5,6-tetrahydronicotinamide-adenine dinucleotide phosphate <=> ADP + Orthophosphate + NADPH (R10288)
